enterobactin C-glucosyltransferase
Rhea reaction RHEA:59100

Enzyme classification: EC 2.4.1.369, enterobactin C-glucosyltransferase
Equation: diglucosyl-enterobactin + UDP-alpha-D-glucose = triglucosyl-enterobactin + UDP + H(+)
Left side:
- diglucosyl-enterobactin: CHEBI:142959; formula C42H47N3O25, charge 0; SMILES O=C(N[C@H]1COC(=O)[C@@H](NC(=O)c2cc([C@@H]3O[C@H](CO)[C@@H](O)[C@H](O)[C@H]3O)cc(O)c2O)COC(=O)[C@@H](NC(=O)c2cc([C@@H]3O[C@H](CO)[C@@H](O)[C@H](O)[C@H]3O)cc(O)c2O)COC1=O)c1cccc(O)c1O
- UDP-alpha-D-glucose [UDP-α-D-glucose(2−)]: CHEBI:58885; formula C15H22N2O17P2, charge -2; SMILES O=c1ccn([C@@H]2O[C@H](COP(=O)([O-])OP(=O)([O-])O[C@H]3O[C@H](CO)[C@@H](O)[C@H](O)[C@H]3O)[C@@H](O)[C@H]2O)c(=O)[nH]1
Right side:
- triglucosyl-enterobactin: CHEBI:142960; formula C48H57N3O30, charge 0; SMILES O=C(N[C@H]1COC(=O)[C@@H](NC(=O)c2cc([C@@H]3O[C@H](CO)[C@@H](O)[C@H](O)[C@H]3O)cc(O)c2O)COC(=O)[C@@H](NC(=O)c2cc([C@@H]3O[C@H](CO)[C@@H](O)[C@H](O)[C@H]3O)cc(O)c2O)COC1=O)c1cc([C@@H]2O[C@H](CO)[C@@H](O)[C@H](O)[C@H]2O)cc(O)c1O
- UDP [UDP(3−)]: CHEBI:58223; formula C9H11N2O12P2, charge -3; SMILES O=c1ccn([C@@H]2O[C@H](COP(=O)([O-])OP(=O)([O-])[O-])[C@@H](O)[C@H]2O)c(=O)[nH]1
- H(+) [hydron]: CHEBI:15378; formula H, charge 1; SMILES [H+]
Reaction SMILES (left to right): O=C(N[C@H]1COC(=O)[C@@H](NC(=O)C2=CC=CC(O)=C2O)COC(=O)[C@@H](NC(=O)C2=C(O)C(O)=CC([C@@H]3O[C@H](CO)[C@@H](O)[C@H](O)[C@H]3O)=C2)COC1=O)C1=CC([C@@H]2O[C@H](CO)[C@@H](O)[C@H](O)[C@H]2O)=CC(O)=C1O.O=C1C=CN([C@@H]2O[C@H](COP(=O)([O-])OP(=O)([O-])O[C@H]3O[C@H](CO)[C@@H](O)[C@H](O)[C@H]3O)[C@@H](O)[C@H]2O)C(=O)N1>>O=C(N[C@H]1COC(=O)[C@@H](NC(=O)C2=CC([C@@H]3O[C@H](CO)[C@@H](O)[C@H](O)[C@H]3O)=CC(O)=C2O)COC(=O)[C@@H](NC(=O)C2=C(O)C(O)=CC([C@@H]3O[C@H](CO)[C@@H](O)[C@H](O)[C@H]3O)=C2)COC1=O)C1=CC([C@@H]2O[C@H](CO)[C@@H](O)[C@H](O)[C@H]2O)=CC(O)=C1O.O=C1C=CN([C@@H]2O[C@H](COP(=O)([O-])OP(=O)([O-])[O-])[C@@H](O)[C@H]2O)C(=O)N1.[H+]
Status: approved, chemically balanced.
Cross-references: MetaCyc RXN-20006; KEGG R12471

Enzymes curated in Swiss-Prot (1 proteins, 1 organisms):
- Escherichia coli O6:H1 (strain CFT073 / ATCC 700928 / UPEC): iroB, Enterobactin C-glucosyltransferase (A0A0H2V630; physiological direction left-to-right; experimental; PMID:15598734, PMID:24960592)

Literature: PMID:15598734
